MNXR173689: ATP:tRNA adenylyltransferase

Reaction: diphosphate + tRNA with a 3' CCA end = ATP + tRNA with a 3' CC end
Not balanced or not checked.
Compounds:
- diphosphate (MNXM11; chebi:33019), HO7P2, charge -3, SMILES [H]OP(=O)([O-])OP(=O)([O-])[O-]
- tRNA with a 3' CCA end (MNXM728033; seedM:cpd20345)
- ATP (MNXM3; chebi:30616), C10H12N5O13P3, charge -4, SMILES NC1=NC=NC2=C1N=CN2[C@@H]1O[C@H](COP(=O)([O-])OP(=O)([O-])OP(=O)([O-])[O-])[C@@H](O)[C@H]1O
- tRNA with a 3' CC end (MNXM728028; seedM:cpd20340)
EC numbers: 2.7.7.72 (CCA tRNA nucleotidyltransferase)

The same reaction in each source database:
- ModelSEED rxn16223 (ATP:tRNA adenylyltransferase; R09386): ATP + tRNA with a 3' CC end = PPi + H+ + tRNA with a 3' CCA end
